Malonyl-CoA biosynthesis in Campylobacter jejuni subsp. doylei (strain ATCC BAA-1458 / RM4099 / 269.97)

Class: Lipid metabolism

Sub-pathway: malonyl-CoA from acetyl-CoA
Step 1 of 1: Acetyl-coenzyme A carboxylase carboxyl transferase subunit alpha, gene accA (JJD26997_1494), UniProt A7H4T6, EC 2.1.3.15
  N(6)-carboxybiotinyl-L-lysyl-[protein] + acetyl-CoA = N(6)-biotinyl-L-lysyl-[protein] + malonyl-CoA [RHEA:54728]
  Location: Cytoplasm
  Function: Component of the acetyl coenzyme A carboxylase (ACC) complex. First, biotin carboxylase catalyzes the carboxylation of biotin on its carrier protein (BCCP) and then the CO(2) group is transferred by the carboxyltransferase to acetyl-CoA to form malonyl-CoA.
  Evidence for the pathway: by sequence model
